A drug

Properties:
- Formula: C20H21FN2O. C2H2O4
- Exact mass: 414.1591
- Mol weight: 414.43

Efficacy:
- Antidepressant, Selective serotonin reuptake inhibitor (SSRI)

Diseases:
- Major depressive disorder
- Generalized anxiety disorder

Targets:
- SLC6A4 (HTT)

Pathways of the targets:
- Serotonergic synapse (hsa04726)

Metabolism:
- Enzyme: CYP3A4, CYP2C19, CYP2D6; MAO, AOX1

Interactions:
- CYP inhibition: CYP2D6

Class:
- Neuropsychiatric agent
- DG01659  Selective serotonin reuptake inhibitor (SSRI)
- Metabolizing enzyme substrate
- DG01639  CYP2C19 substrate
- DG01644  CYP2D6 substrate
- DG01633  CYP3A/CYP3A4 substrate
- DG02913  CYP3A4 substrate
- DG02953  AOX1 substrate
- DG02917  MAO substrate
- Metabolizing enzyme inhibitor
- DG01645  CYP2D6 inhibitor

Name of this drug: Escitalopram oxalate (JAN/USP)
KEGG drug D02567
Also called: Lexapro (TN)

Products:
- ESCITALOPRAM (A-S Medication Solutions), ESCITALOPRAM (A-S Medication Solutions), ESCITALOPRAM (A-S Medication Solutions), ESCITALOPRAM (A-S Medication Solutions), ESCITALOPRAM (A-S Medication Solutions), ESCITALOPRAM (A-S Medication Solutions), ESCITALOPRAM (A-S Medication Solutions), ESCITALOPRAM (A-S Medication Solutions), ESCITALOPRAM (A-S Medication Solutions), ESCITALOPRAM (Accord Healthcare), ESCITALOPRAM (Advanced Rx Pharmacy of Tennessee), ESCITALOPRAM (Advanced Rx Pharmacy of Tennessee), ESCITALOPRAM (American Health Packaging), ESCITALOPRAM (American Health Packaging), ESCITALOPRAM (Aphena Pharma Solutions - Tennessee), ESCITALOPRAM (Asclemed USA), ESCITALOPRAM (Aurobindo Pharma Limited), ESCITALOPRAM (BluePoint Laboratories), ESCITALOPRAM (Bryant Ranch Prepack), ESCITALOPRAM (Bryant Ranch Prepack), ESCITALOPRAM (Bryant Ranch Prepack), ESCITALOPRAM (Bryant Ranch Prepack), ESCITALOPRAM (Bryant Ranch Prepack), ESCITALOPRAM (Bryant Ranch Prepack), ESCITALOPRAM (Bryant Ranch Prepack), ESCITALOPRAM (Bryant Ranch Prepack), ESCITALOPRAM (Bryant Ranch Prepack), ESCITALOPRAM (Cardinal Health 107), ESCITALOPRAM (Coupler LLC), ESCITALOPRAM (Coupler LLC), ESCITALOPRAM (Coupler LLC), ESCITALOPRAM (Coupler LLC), ESCITALOPRAM (Coupler LLC), ESCITALOPRAM (Coupler LLC), ESCITALOPRAM (Direct_Rx), ESCITALOPRAM (Direct_Rx), ESCITALOPRAM (Direct_Rx), ESCITALOPRAM (Direct_Rx), ESCITALOPRAM (Jubilant Cadista Pharmacuticals), ESCITALOPRAM (Lupin Pharmaceuticals), ESCITALOPRAM (Macleods Pharmaceuticals Limited), ESCITALOPRAM (Major Pharmaceuticals), ESCITALOPRAM (NCS HealthCare of KY), ESCITALOPRAM (NCS HealthCare of KY), ESCITALOPRAM (Northwind Pharmaceuticals), ESCITALOPRAM (Northwind Pharmaceuticals), ESCITALOPRAM (Northwind Pharmaceuticals), ESCITALOPRAM (Northwind Pharmaceuticals), ESCITALOPRAM (Northwind Pharmaceuticals), ESCITALOPRAM (Northwind Pharmaceuticals), ESCITALOPRAM (Northwind Pharmaceuticals), ESCITALOPRAM (Northwind Pharmaceuticals), ESCITALOPRAM (NuCare Pharmaceuticals), ESCITALOPRAM (NuCare Pharmaceuticals), ESCITALOPRAM (NuCare Pharmaceuticals), ESCITALOPRAM (PD-Rx Pharmaceuticals), ESCITALOPRAM (PD-Rx Pharmaceuticals), ESCITALOPRAM (PD-Rx Pharmaceuticals), ESCITALOPRAM (Preferred Pharmaceuticals), ESCITALOPRAM (Preferred Pharmaceuticals), ESCITALOPRAM (Preferred Pharmaceuticals), ESCITALOPRAM (Preferred Pharmaceuticals), ESCITALOPRAM (Proficient Rx LP), ESCITALOPRAM (Proficient Rx LP), ESCITALOPRAM (Proficient Rx LP), ESCITALOPRAM (Proficient Rx LP), ESCITALOPRAM (Proficient Rx LP), ESCITALOPRAM (QPharma), ESCITALOPRAM (QPharma), ESCITALOPRAM (QPharma), ESCITALOPRAM (Quality Care Products), ESCITALOPRAM (Quality Care Products), ESCITALOPRAM (Quality Care Products), ESCITALOPRAM (REMEDYREPACK), ESCITALOPRAM (REMEDYREPACK), ESCITALOPRAM (REMEDYREPACK), ESCITALOPRAM (REMEDYREPACK), ESCITALOPRAM (REMEDYREPACK), ESCITALOPRAM (REMEDYREPACK), ESCITALOPRAM (REMEDYREPACK), ESCITALOPRAM (REMEDYREPACK), ESCITALOPRAM (RedPharm Drug), ESCITALOPRAM (RedPharm Drug), ESCITALOPRAM (RedPharm Drug), ESCITALOPRAM (RedPharm Drug), ESCITALOPRAM (Rising Pharma Holdings), ESCITALOPRAM (SOLCO HEALTHCARE US), ESCITALOPRAM (ST. MARY'S MEDICAL PARK PHARMACY), ESCITALOPRAM (ST. MARY'S MEDICAL PARK PHARMACY), ESCITALOPRAM (ST. MARY'S MEDICAL PARK PHARMACY), ESCITALOPRAM (Sun Pharmaceutical Industries), ESCITALOPRAM (Torrent Pharmaceuticals Limited), ESCITALOPRAM ORAL SOLUTION (Chartwell RX), ESCITALOPRAM OXALATE (A-S Medication Solutions), ESCITALOPRAM OXALATE (A-S Medication Solutions), ESCITALOPRAM OXALATE (Amneal Pharmaceuticals LLC), ESCITALOPRAM OXALATE (Amneal Pharmaceuticals LLC), ESCITALOPRAM OXALATE (Amneal Pharmaceuticals of New York LLC), ESCITALOPRAM OXALATE (Aphena Pharma Solutions - Tennessee), ESCITALOPRAM OXALATE (Ascent Pharmaceuticals), ESCITALOPRAM OXALATE (Aurobindo Pharma Limited), ESCITALOPRAM OXALATE (Bryant Ranch Prepack), ESCITALOPRAM OXALATE (Bryant Ranch Prepack), ESCITALOPRAM OXALATE (Bryant Ranch Prepack), ESCITALOPRAM OXALATE (Bryant Ranch Prepack), ESCITALOPRAM OXALATE (Bryant Ranch Prepack), ESCITALOPRAM OXALATE (Camber Pharmaceuticals), ESCITALOPRAM OXALATE (Cipla USA), ESCITALOPRAM OXALATE (Exelan Pharmaceuticals), ESCITALOPRAM OXALATE (Legacy Pharmaceutical Packaging), ESCITALOPRAM OXALATE (Macleods Pharmaceuticals Limited), ESCITALOPRAM OXALATE (NorthStar RxLLC), ESCITALOPRAM OXALATE (PD-Rx Pharmaceuticals), ESCITALOPRAM OXALATE (Pharmasource Meds), ESCITALOPRAM OXALATE (Preferred Pharmaceuticals), ESCITALOPRAM OXALATE (Proficient Rx LP), ESCITALOPRAM OXALATE (Proficient Rx LP), ESCITALOPRAM OXALATE (Quallent Pharmaceuticals Health LLC), ESCITALOPRAM OXALATE (Rising Pharma Holdings)

Classification:
- Anatomical Therapeutic Chemical (ATC) classification > N NERVOUS SYSTEM > N06 PSYCHOANALEPTICS > N06A ANTIDEPRESSANTS > N06AB Selective serotonin reuptake inhibitors > N06AB10 Escitalopram
- USP drug classification > Antidepressants > SSRIs/SNRIs (Selective Serotonin Reuptake Inhibitors/Serotonin and Norepinephrine Reuptake Inhibitors) > Escitalopram
- USP drug classification > Anxiolytics > SSRIs/SNRIs (Selective Serotonin Reuptake Inhibitors/Serotonin and Norepinephrine Reuptake Inhibitors) > Escitalopram
- Therapeutic category of drugs in Japan > 1  Agents affecting nervous system and sensory organs > 11  Agents affecting central nervous system > 117  Psychotropics > 1179  Others
- Drug groups > Neuropsychiatric agent > DG01659  Selective serotonin reuptake inhibitor (SSRI) > DG00947  Escitalopram
- Drug groups > Metabolizing enzyme substrate > DG01639  CYP2C19 substrate > DG00947  Escitalopram
- Drug groups > Metabolizing enzyme substrate > DG01644  CYP2D6 substrate > DG00947  Escitalopram
- Drug groups > Metabolizing enzyme substrate > DG01633  CYP3A/CYP3A4 substrate > DG02913  CYP3A4 substrate > DG00947  Escitalopram
- Drug groups > Metabolizing enzyme substrate > DG02953  AOX1 substrate > DG00947  Escitalopram
- Drug groups > Metabolizing enzyme substrate > DG02917  MAO substrate > DG00947  Escitalopram
- Drug groups > Metabolizing enzyme inhibitor > DG01645  CYP2D6 inhibitor > DG00947  Escitalopram
- Drug classes > Neuropsychiatric agent > DG01659  Selective serotonin reuptake inhibitor (SSRI)
- Target-based classification of drugs > Transporters > Solute carrier family > SLC6 > SLC6A4 (HTT)
- New drug approvals in Japan [br08318.html] > Drugs with new active ingredients
- Drug metabolizing enzymes and transporters [br08309.html] > Drug metabolizing enzymes
- Pharmacogenomic biomarkers [br08341.html] > Polymorphisms and mutations affecting drug response

Comment:
- Citalopram derivative
- Therapeutic category: 1179
- ATC code: N06AB10
- Chemical structure group: DG00947
- Product (DG00947): D02567<JP/US>

Cross-references:
- CAS: 219861-08-2
- PubChem: 17396738
- LigandBox: D02567
